vitamin B6 metabolic process (GO:0042816)
Organism: Schizosaccharomyces pombe
Type: Gene Ontology causal activity model
Gene products: SPAC6F6.11c, SPCC18.10, akr7, pdx3, plr1, sno1, snz1

Activities:
1. glutaminase activity, enabled by sno1 [biological aspect of ancestor: GO_REF:0000033]
   L-glutamine zwitterion (located in cytosol) => ammonium (located in cytosol) + L-glutamate(1-) (located in cytosol) [GO_REF:0000024, GO_REF:0000033]
   occurs in: cytosol [GO_REF:0000033]
   part of: pyridoxal 5'-phosphate biosynthetic process [GO_REF:0000033]
   directly positively regulates (+) step 2 (snz1 pyridoxal 5'-phosphate synthase (glutamine hydrolysing) activity) [biological aspect of ancestor: GO_REF:0000033]
2. pyridoxal 5'-phosphate synthase (glutamine hydrolysing) activity, enabled by snz1 [sequence orthology: GO_REF:0000024]
   D-glyceraldehyde 3-phosphate(2-) (located in cytosol) + aldehydo-D-ribose 5-phosphate(2-) (located in cytosol) => pyridoxal 5'-phosphate(2-) (located in cytosol) + hydrogenphosphate (located in cytosol) [GO_REF:0000024]
   occurs in: cytosol [PMID 16823372]
   part of: pyridoxal 5'-phosphate biosynthetic process [GO_REF:0000033, PMID 15701794]
3. pyridoxine 4-dehydrogenase (NADP+) activity, enabled by akr7 [sequence similarity: GO_REF:0000024]
   pyridoxine (located in cytosol) => pyridoxal (located in cytosol) [GO_REF:0000024]
   occurs in: cytoplasm [PMID 16823372]
   part of: pyridoxal biosynthetic process [GO_REF:0000024]
4. pyridoxine 4-dehydrogenase (NADP+) activity, enabled by plr1 [mutant phenotype: PMID 10438489, PMID 15047724]
   pyridoxine (located in cytosol) => pyridoxal (located in cytosol) [GO_REF:0000024, PMID 10438489, PMID 15047724]
   occurs in: cytosol [PMID 16823372]
   part of: pyridoxal biosynthetic process [PMID 10438489]
5. pyridoxal kinase activity, enabled by SPCC18.10 [biological aspect of ancestor: GO_REF:0000033]
   pyridoxal (located in cytosol) => pyridoxal 5'-phosphate(2-) (located in cytosol) [GO_REF:0000033]
   occurs in: cytosol [PMID 16823372]
   part of: pyridoxal 5'-phosphate salvage [GO_REF:0000033]
6. pyridoxal kinase activity, enabled by SPAC6F6.11c [biological aspect of ancestor: GO_REF:0000033]
   pyridoxal (located in cytosol) => pyridoxal 5'-phosphate(2-) (located in cytosol) [GO_REF:0000033]
   occurs in: cytosol [PMID 16823372]
   part of: pyridoxal 5'-phosphate salvage [GO_REF:0000033]
7. pyridoxal kinase activity, enabled by SPAC6F6.11c [biological aspect of ancestor: GO_REF:0000033]
   pyridoxamine (located in cytosol) => pyridoxamine 5'-phosphate(1-) (located in cytosol) [GO_REF:0000033]
   occurs in: cytosol [PMID 16823372]
   part of: pyridoxal 5'-phosphate salvage [GO_REF:0000033]
8. pyridoxal kinase activity, enabled by SPCC18.10 [biological aspect of ancestor: GO_REF:0000033]
   pyridoxamine (located in cytosol) => pyridoxamine 5'-phosphate(1-) (located in cytosol) [GO_REF:0000033]
   occurs in: cytosol [PMID 16823372]
   part of: pyridoxal 5'-phosphate salvage [GO_REF:0000033]
9. pyridoxamine phosphate oxidase activity, enabled by pdx3 [biological aspect of ancestor: GO_REF:0000033]
   pyridoxamine 5'-phosphate(1-) (located in cytosol) => pyridoxal 5'-phosphate(2-) (located in cytosol) + hydrogen peroxide (located in cytosol) + ammonium (located in cytosol) [GO_REF:0000033]
   part of: pyridoxamine metabolic process [GO_REF:0000111]
10. pyridoxal kinase activity, enabled by SPAC6F6.11c [biological aspect of ancestor: GO_REF:0000033]
   pyridoxine (located in cytosol) => pyridoxine 5'-phosphate(2-) (located in cytosol) [GO_REF:0000024, GO_REF:0000033]
   occurs in: cytosol [PMID 16823372]
   part of: pyridoxal 5'-phosphate salvage [GO_REF:0000033]
11. pyridoxal kinase activity, enabled by SPCC18.10 [biological aspect of ancestor: GO_REF:0000033]
   pyridoxine (located in cytosol) => pyridoxine 5'-phosphate(2-) (located in cytosol) [GO_REF:0000024, GO_REF:0000033]
   occurs in: cytosol [PMID 16823372]
   part of: pyridoxal 5'-phosphate salvage [GO_REF:0000033]
12. pyridoxamine phosphate oxidase activity, enabled by pdx3 [biological aspect of ancestor: GO_REF:0000033]
   pyridoxine 5'-phosphate(2-) (located in cytosol) => pyridoxal 5'-phosphate(2-) (located in cytosol) + hydrogen peroxide (located in cytosol) [GO_REF:0000033]
   part of: pyridoxine biosynthetic process [GO_REF:0000002]